Data on one enzyme class from the literature (BRENDA) (part 7 of 14)
Natural substrates and products in Mus musculus: NADPH + H+ + O2 -> NADP+ + H2O2 (NOX3 is a relevant source of reactive oxygen species generation in the cochlear and vestibular systems. NOX3-dependent ROS generation might contribute to hearing loss and balance problems in response to toxic drugs) [Banfi 2004b]; reactive oxygen species generated by the transverse tubule NADPH oxidase enzyme activate via redox modification the neighboring RyR1 Ca2+ release channels [Hidalgo 2006]; angiotensin II-evoked expression of endothelin-1 in adventitial fibroblasts is mediated, at least in part, by NADPH oxidase. This mechanism stimulates collagen expression thereby implicating the adventitia as a potential contributor to the vascular pathophysiology associated with oxidative stress and vascular remodeling [An 2007]; superoxide anions play a key role in suppressing K +secretion during K+ restriction and isoform NoxII is involved in mediating the effect of low K +intake on renal K+ secretion and ROMK channel activity [Babilonia 2007]; NADPH oxidase is an important molecular sources responsible for superoxide overproduction after high-glucose exposure [Luan 2009]; NADPH oxidase may play a potential role in oxidative stress-induced arterial tetrahydrobiopterin and GTP cyclohydrolase I deficiency, resulting in endothelial dysfunction in Ins2Akita type 1 diabetic mice fed a high-cholesterol diet [Yang 2009]; decreased hepatic fibrosis after chronic CCl4 administration in mice with NADPH oxidase deficiency occurs in the setting of greater necrosis and inflammation but decreased apoptosis [Aram 2009]; NADPH + H+ + O2 -> NADP+ + H2O2 [Kleinschnitz 2010, Matsumoto 2014, Donko 2014, Bermudez 2016]
Substrates and products in Mus musculus: NOX1 generates superoxide when coexpressed with the p47(phox) and p67(phox) subunits of the phygocyte NADPH oxidase but not when expressed by itself [Banfi 2003]; NADPH + H+ + O2 -> NADP+ + H2O2 [Banfi 2004b, Arora 2010, Matsushima 2009, Gao 2009, Wang 2010, Saitoh 2009]; NADH + H+ + O2 -> NAD+ + H2O2 [Arora 2010, Piwkowska 2010, Gao 2009, Wang 2010]
Cofactors in Mus musculus: NADPH [Banfi 2004b, Matsumoto 2014, Donko 2014, Bermudez 2016]; FAD [Arora 2010, Matsushima 2009, Piwkowska 2010, Gao 2009, Wang 2010]; heme [Arora 2010, Matsushima 2009, Piwkowska 2010, Gao 2009]
Activators (+) in Mus musculus: NOXA1 (i.e. NOX activator 1 activates, the protein is expressed predominantly in colon elithelium and is thus likely to be a physiologically relevant partner of NOX1) [Banfi 2003]; NOXO1 (i.e. NOX organizer 1 activates, the protein is expressed predominantly in colon elithelium and is thus likely to be a physiologically relevant partner of NOX1) [Banfi 2003]; HIV regulatory protein Tat (NADPH oxidase mediates Tat-induced superoxide release in microglia and macrophages) [Turchan-Cholewo 2008]; platelet-derived growth factor (increases H2O2 production in NIH-3T3 fibroblasts through NADPH oxidase activation mediated by Gi-protein coupled receptors and c-Src kinase) [Catarzi 2007]; sphingosine 1-phosphate (increases H2O2 production in NIH-3T3 fibroblasts through NADPH oxidase activation mediated by Gi-protein coupled receptors and c-Src kinase) [Catarzi 2007]; 2,4,6-trinitrophenyl-bovine serum albumin (induces reactive oxygen species generation, which occurrs immediately. 2,4,6-Trinitrophenyl-bovine serum albumin but not TG causes extracellular release of superoxide anion/hydrogen peroxide, which is blocked by diphenyleneiodonium, apocynin, and wortmannin. When used together, 2,4,6-trinitrophenyl-bovine serum albumin and thapsigargin evoke the release of leukotriene C4, tumor necrosis factor-alpha, and interleukin-13 as well as reactive oxygen species generation synergistically) [Inoue 2008]; thapsigargin (evokes a robust burst of intracellular reactive oxygen specie, which occurrs with a significant lag tim. When used together, 2,4,6-trinitrophenyl-bovine serum albumin and thapsigargin evoke the release of leukotriene C4, tumor necrosis factor-alpha, and interleukin-13 as well as reactive oxygen species generation synergistically) [Inoue 2008]; paraquat (paraquat-induced reactive oxygen species production including superoxide anions in BV-2 cells is accompanied by translocation of the p67phox cytosolic subunit of NADPH oxidase to the membrane. Paraquat-induced reactive oxygen species production is inhibited by NADPH oxidase inhibitors, apocynin and diphenylene iodonium. Apocynin and diphenylene iodonium also rescue cells from paraquat-induced toxicity. The inhibitors for protein kinase C delta or extracellular signal-regulated kinases ERK1/2 can partially attenuate paraquat-induced reactive oxygen species production and cell death) [Miller 2007]; doxorubicin (induction of superoxide production by doxorubicin is much higher in hearts of wild-type mice than in subunit gp91phox knock-out mice) [Deng 2007]
Activators (+) in Mus musculus: superoxide production is induced by addition of NADPH cytochrome P450 reductase [Deng 2007]; N-formyl-L-methionyl-L-leucyl-L-phenylalanine (stimulation. Conditional expression of p21-activated kinase-1 PAK1 dominant-positive mutants enhances, whereas dominant-negative mutants inhibit, NADPH oxidase-mediated superoxide generation stimulated by N-formyl-L-methionyl-L-leucyl-L-phenylalanine. Both Rac1 and the GTP exchange factor VAV1 are required as upstream signaling proteins, and the effect of p21-activated kinase-1 PAK1 on the respiratory burst is mediated through phosphorylation of subunit p47phox) [Roepstorff 2008]; phorbol 12-myristate 13-acetate (stimulation. Conditional expression of p21-activated kinase-1 PAK1 dominant-positive mutants enhances, whereas dominant-negative mutants inhibit, NADPH oxidase-mediated superoxide generation stimulated by N-formyl-L-methionyl-L-leucyl-L-phenylalanine) [Roepstorff 2008]; glucose (oxidative stress and expression of the NADPH oxidase subunit, p22phox, are both increased, superoxide dismutase 1 and 3 expression lowered and endothelial nitric oxide synthase significantly elevated in microvessel endothelial cells treated with 40mM glucose for 72 h compared to low glucose medium. Oxidative stress, p22phox mRNA, endothelial nitric oxide synthase mRNA, and protein are lowered by concurrent incubation with sepiapterin) [Ding 2007b]; 11alpha,9alpha-epoxymethanoprostaglandin F 2alpha (induces the expression of subunits p22phox and gp91phox) [Teixeira 2007]; tumor necrosis factor (treatment of fibroblasts induces the formation of a signaling complex containing TNF-R1-associated death domain protein TRADD, receptor interacting protein RIP1, NAD(P)H oxidase Nox1, and the small GTPase Rac1. Formation of this complex plays a key role in tumor necrosis factor-induced necrotic cell death) [Kim 2007]; angiotensin II (potent stimulator of NAD(P)H oxidase O2- production in the vasculature) [Gao 2009]
Inhibitors (-) in Mus musculus: gp91ds (fusion peptide that inhibits assembly of NADPH oxidase by mimicking the gp91phox docking site for the cytoplasmic p47phox subunit. gp91ds prevents NADPH oxidase activity, cytokine release, and neurotoxicity induced by HIV regulatory protein Tat in primary microglia) [Turchan-Cholewo 2008]; apocynin (paraquat-induced reactive oxygen species production is inhibited by NADPH oxidase inhibitors, apocynin and diphenylene iodonium. Apocynin and diphenylene iodonium also rescue cells from paraquat-induced toxicity. The inhibitors for protein kinase C delta or extracellular signal-regulated kinases ERK1/2 can partially attenuate paraquat-induced reactive oxygen species production and cell death) [Miller 2007]; diphenylene iodonium (paraquat-induced reactive oxygen species production is inhibited by NADPH oxidase inhibitors, apocynin and diphenylene iodonium. Apocynin and diphenylene iodonium also rescue cells from paraquat-induced toxicity. The inhibitors for protein kinase C delta or extracellular signal-regulated kinases ERK1/2 can partially attenuate paraquat-induced reactive oxygen species production and cell death) [Miller 2007]; apocynin (treatment significantly decreases angiotensin II-induced endothelin-1 RNA and peptide expression, superoxide production as well as collagen expression) [An 2007]; diphenyleneiodonium (treatment significantly decreases angiotensin II-induced endothelin-1 RNA and peptide expression, superoxide production as well as collagen expression) [An 2007]; apocynin (aortic rings from mice deificient in subunit p47phox are more sensitive to apocynin-induced dilation than wild-type aortic rings. Rho kinase inhibition reduces or prevents the inhibitory effect of apocynin on agonist-induced vasoconstriction and apocynin inhibits the phosphorylation of Rho kinase substrates) [Schlueter 2008]; knockout of adenosine A2A receptor significantly decreases NADPH-dependent superoxide anion production in mouse hearts compared to age-matched wild-type controls, accompanied by a significant decrease in catalytic subunit Nox2 protein expression, and down-regulation of ERK1/2, p38MAPK, and JNK phosphorylation. In wild-type mice, intraperitoneal injection of the selective adenosine A2A receptor antagonist SCH58261 inhibits phosphorylation of regulatory subunit p47phox, which is accompanied by a down-regulated cardiac reactive oxygen species production, and decreased JNK and ERK1/2 activation [Ribe 2008]; hemin (hemin treatment increases hemin oxidase-1 expression and activity in aorta and kidney of apolipoprotein Edeficient mice and significantly reduces both NADPH oxidase activity and superoxide generation in situ) [Datla 2007b]
Inhibitors (-) in Mus musculus: K+ depletion increases superoxide levels, phosphorylation of c-Jun, expression of c-Src, and tyrosine phosphorylation of ROMK channel in renal cortex and outer medulla in wild-type mice. Low K+ intake decreases mean product of channel number and open probability of ROMK channels. In mice lacking the NAD(P)H oxidase subunit gp91phox, the effects of low K intake are significantly attenuated [Babilonia 2007]; (5'Z)-5'-[(4-heptyl-5-methyl-1H-pyrrol-2-yl)methylidene]-4'-methoxy-1H,5'H-2,2'-bipyrrole (i.e. PG-L-1, prodigosin analogue, a red pigment isolated from marine bacterial strain. Significant inhibition of superoxide anion production by phorbol 12-myristate 13-acetate stimulated RAW 264.7 cells. (5'Z)-5'-[(4-heptyl-5-methyl-1H-pyrrol-2-yl)methylidene]-4'-methoxy-1H,5'H-2,2'-bipyrrole strongly inhibits the association of subunits p47phox and Rac in the plasma membrane) [Nakashima 2008]; diphenylene iodonium (significantly inhibits RCC 786-O tumor formation in athymic mice) [Block 2007]; sepiapterin (induction of oxidative stress, p22phox mRNA, endothelial nitric oxide synthase mRNA, and protein by glucose are lowered by concurrent incubation with sepiapterin) [Ding 2007b]; N-[2-(4-hydroxy-phenyl)-ethyl]-2-(2, 5-dimethoxy-phenyl)-3-(3-methoxy-4-hydroxy-phenyl)-acrylamide (i.e. FLZ, squamosamide derivative. FLZ inhibits the translocation of the cytosolic subunit p47phox to the membrane and thus inhibits the activation of NAD(P)H oxidase. In vivo, FLZ significantly protects against 1-methyl-4-phenyl-1, 2, 3, 6-tetrahydropyridine-induced dopaminergic neuronal loss) [Zhang 2008b]; 5-cyclopropyl-2-[1-(2-fluoro-benzyl)-1H-pyrazolo[3,4-b]pyridine-3-yl]pyrimidin-4-ylamine (i.e. BAY 41-2272, inhibits the induction of the expression of subunits p22phox and gp91phox by 11alpha,9alpha-epoxymethanoprostaglandin F 2alpha. Enhances nitric oxide-induced relaxations in a concentration-dependent manner) [Teixeira 2007]; taxol (induces concentration-dependent neuronal death with apoptotoic features. Neuronal death is significantly attenuated by anti-apoptotic rugs and by antioxidants such as trolox, ascorbic acid, and tempol. Exposure to taxol increases the expression of NAD(P)H oxidase subunits p45phox and gp91phox and induces translocation of p47phox protein to the membrane in cortical cultures) [Jang 2008]; apocynin (inhibition of NAD(P)H oxidase by apocynin in ischemia-induced mice prevents blood-brain barrier damage in the ischemic hemisphere I after reperfusion) [Kahles 2007]
Inhibitors (-) in Mus musculus: apocynin (inhibits NADPH oxidase and induces increased nitric oxide synthesis by eliciting a generation of reactive oxygen species, which in turn causes transcription factor NF-kappaB activation and increased expression of inducible nitric oxides) [Riganti 2008]; rosiglitazone (treatment of animals for 1 week significantly reduces aortic superoxide production and the mRNA expression of enzyme subunits Nox-1, Nox-2, and Nox-4) [Hwang 2007]; apocynin [Yang 2009, Piwkowska 2010]; apocynin (selective NADPH oxidase inhibitor, inhibition of NADPH oxidase protects photoreceptors from light-induced degeneration) [Haruta 2009]; apocynin (inhibitor of NAD(P)H oxidase activation) [Matsushima 2009]; diphenylene iodonium [Gao 2009]; apocynin (selective NAD(P)H oxidase inhibitor) [Wang 2010]; telmisartan (0.01 mM telmisartan decreases NAD(P)H oxidase activity by 32% in MIN-6 cells) [Saitoh 2009]; fulvene-5 (potent inhibitor of NADPH oxidase 4) [Bhandarkar 2009]; diphenyleneiodonium (a nonspecific NOX inhibitor) [Zhao 2013]
Function in Mus musculus: physiological function (cardiovascular NAD(P)H oxidases play important roles in physiological processes such as blood pressure regulation as well as pathophysiological events including hypertension and atherosclerosis) [Arora 2010]; physiological function (increased myocardial NAD(P)H oxidase-derived superoxide causes the exacerbation of postinfarct heart failure in type 2 diabetes) [Matsushima 2009]; physiological function (NAD(P)H oxidase is the main source of reactive oxygen species in diabetic podocytes and their production contributes to the development of diabetic nephropathy) [Piwkowska 2010]; physiological function (NAD(P)H oxidase is the major source of reactive oxygen species generation in the vasculature in response to high glucose and advanced glycation end-products. NAD(P)H oxidase in phagocytic cells releases reactive oxygen species as a defense against pathogens. Activation of NAD(P)H oxidase in diabetes leads to a cascade of reactive oxygen species production and impaired antioxidant defenses. In early stages of diabetes, NAD(P)H oxidase-derived reactive oxygen species may serve as intracellular mediators to regulate redox-sensitive transcription factors (e.g. Nrf2) involved in adaptive responses to oxidative stress) [Gao 2009]; physiological function (the 28000 Da NOX4 isoform has a key role in toll-like receptor 4-mediated apoptosis during renal ischemia/reperfusion injury. NOX4 controls Jun N-terminal kinase-mediated renal tubule cell apoptosis induced by hypoxia) [Ben Mkaddem 2010]; malfunction (inhibition of NAD(P)H oxidase abolishes endothelial dysfunction in AMP-activated protein kinase alpha2-deficient mice) [Wang 2010]; malfunction (lentiviral silencing of Nox4 in an Ang2-sufficient bEnd cell line decreases Ang2 mRNA levels and greatly impairs hemangioma growth in vivo) [Bhandarkar 2009]; physiological function (Nox4 is a critical regulator of hemangioma growth) [Bhandarkar 2009]; malfunction (mice deficient in NOX4 of either sex, but not those deficient for NOX1 or NOX2, are largely protected from oxidative stress, blood-brain-barrier leakage, and neuronal apoptosis, after both transient and permanent cerebral ischemia) [Kleinschnitz 2010]; malfunction (specific inhibition of NOX by transfection of siRNA against p22phox mRNA effectively blocks low-density lipoprotein- or glycated low-density lipoprotein-induced increases in p22phox, NOX4, PAI-1, and HSF1 in wild-type mouse embryonic fibroblasts) [Zhao 2013]
Function in Mus musculus: physiological function (regulatory role of NADPH oxidase in glycated low-density lipoprotein-induced upregulation of plasminogen activator inhibitor-1 and heat shock factor-1 in mouse embryo fibroblasts and diabetic mice, overview. NOX4 plays a crucial role in glycated low-density lipoprotein-induced expression of HSF1andPAI-1 in mouse fibroblasts) [Zhao 2013]; physiological function (NADPH oxidases (NOX2/NOX4) and inducible nitric oxide synthase (iNOS) derived oxidative stress play a key role in psoriasis induced kidney dysfunction. NADPH oxidase (NOX2 and NOX4) isoforms, and inducible nitric oxidase synthase (iNOS) are elevated in the renal tissue under inflammatory conditions such as acute kidney injury and chronic kidney disease. These enzymes are capable of producing reactive oxygen species (ROS) in large quantities under inflammatory conditions, which may cause oxidative damage to biological macromolecules such as lipids, proteins and nucleic acids leading to malfunction of cellular structures through dysregulation of ion pumps, and enzymatic activity) [Al-Harbi 2017]
Expression in Mus musculus: up-regulated (NAD(P)H oxidase activity is increased in hypertension) [Arora 2010]; NAD(P)H oxidase activity is not increased in mice from the normal diet plus myocardial infarction group [Matsushima 2009]; up-regulated (NAD(P)H oxidase activity is increased in noninfarcted left ventricular tissues from mice in the high fat diet plus myocardial infarction group) [Matsushima 2009]; down-regulated (2 mM metformin induces suppression of NAD(P)H oxidase activity by 45% in high glucose (30 mM) and by 60% in normal glucose concentrations (5.6 mM)) [Piwkowska 2010]; up-regulated (high glucose concentration (30 mM) increases NAD(P)H oxidase activity by about 27%) [Piwkowska 2010]; up-regulated (ischemia/reperfusion injury stimulates the expression of a 28000 Da NOX4 spliced isoform) [Ben Mkaddem 2010]; down-regulated (5-aminoimidazole-4-carboxamide-1-beta-D-ribofuranoside-induced suppression of NAD(P)H oxidase subunit expression is AMP-activated protein kinase alpha2-dependent) [Wang 2010]; up-regulated (loss of AMP-activated protein kinase activity increases NAD(P)H oxidase subunit expression (gp91phox, p47phox, p67phox, NOX1 and -4) and NAD(P)H oxidase-mediated superoxide production) [Wang 2010]; down-regulated (Nox4 is downregulated in angiopoietin 2 heterozygous cells) [Bhandarkar 2009]; up-regulated (expression of NOX4 mRNA is significantly higher 12 h and 24 h after transient middle cerebral artery occlusion in the basal ganglia and neocortex of wild type mice than in sham-operated controls) [Kleinschnitz 2010]; up-regulated (oxidized low-density lipoprotein increases the amounts of NADPH oxidase in fibroblasts. Treatment with physiologically relevant levels of glycated low-density lipoprotein increases superoxide and H2O2 release and the levels of NOX4 and p22phox, an essential component of multiple NOX complexes, in wild-type or HSF1-deficient mouse embryonic fibroblasts. Small interfering RNA for p22phox prevents the increase in expression of Nox4 in fibroblasts. The results suggest that glyLDL increases the abundance of NOX4 or p22phox via an HSF1-independent pathway, but that of PAI-1 via an HSF1-dependent manner) [Zhao 2013]; up-regulated (the expression of isoforms NOX2 and NOX4 is increased after spinal cord injury) [Bermudez 2016]; up-regulated (investigated the effect of imiquimod (IMQ)-induced psoriatic inflammation on kidney function and inflammation in a murine model. Psoriatic inflammation in mice is associated with kidney dysfunction as reflected by increased serum creatinine and blood urea nitrogen. Kidney dysfunction is paralleled by upregulation of reactive oxygen species (ROS) generating enzymes such as NOX2, NOX4 and iNOS) [Al-Harbi 2017]
Localisation in Mus musculus: membrane (different membrane fractions enriched either in transversal tubules, triads containing transverse tubules attached to sarcoplasmic reticulum vesicles, and junctional sarcoplasmic reticulum vesicles. Enzyme subunits gp91phox, p47phox, p67phox, p22phox are enriched in transversal tubules and triads, but not in sarcoplasmic reticulum) [Hidalgo 2006]; cytosol (expression of cytosolic subunits of NAD(P)H oxidase p47phox and p67phox is not altered by hypercholesterolemia) [Stokes 2007]; membrane (exposure to taxol induces translocation of p47phox protein to the membrane in cortical cultures) [Jang 2008]; membrane [Arora 2010, Matsushima 2009, Piwkowska 2010, Gao 2009, Wang 2010, Kleinschnitz 2010, Matsumoto 2014]; plasma membrane [Donko 2014]

Enzyme: EC 1.6.3.1: NAD(P)H oxidase (H2O2-forming).
Protein in Mus musculus: Nox1 (Q8CIZ9) [Banfi 2003]; Nox3 (Q672J9) [Banfi 2004b]; studied in [Hidalgo 2006, Chen 2007a, Wolfort 2008, Abdala-Valencia 2007, Chitano 2008, Turchan-Cholewo 2008, Ostanin 2007, Catarzi 2007, Mouche 2007, Inoue 2008, Miller 2007, Zhao 2008, An 2007, Schlueter 2008, Becker 2007, Doerries 2007, Mittal 2007, Ribe 2008, Nakashima 2008, Block 2007, Roepstorff 2008, Ding 2007b, Fan 2007, Paul 2008, Zhang 2008b]; studied in [Chiriac 2007, Teixeira 2007, Jang 2008, Kahles 2007, Riganti 2008, Shvedova 2008, Hwang 2007, Luan 2009, Yang 2009, Aram 2009, Haruta 2009, Arora 2010, Matsushima 2009, Piwkowska 2010, Gao 2009, Ben Mkaddem 2010, Wang 2010, Saitoh 2009, Bhandarkar 2009, Kleinschnitz 2010, Zhao 2013, Matsumoto 2014, Donko 2014, Bermudez 2016]; streptozotocin-induced diabetic apoE-deficient mouse [Ding 2007a]; female wild-type and NAD(P)H oxidase deficient gp91phox knock-out mice [Deng 2007]; wild-type, Cu,Zn-superoxide dismutase transgenic, and NAD(P)H oxidase-knockout mice placed on a normal or high cholesterol diet [Stokes 2007]; apolipoprotein E-deficient mice, which display vascular oxidative stress [Datla 2007b]; isoform NoxII [Babilonia 2007]; hypertensive mice with spontaneous intracranial hemorrhage [Wakisaka 2008]; phagocyte NADPH oxidase-deficient mice [Schaeppi 2008]; isoform Nox1 [Kim 2007]; isoform dual oxidase 2 [Johnson 2007]; Nox4 (Q9JHI8) [Al-Harbi 2017]

References:
[Banfi 2003] Banfi, B.; Clark, R.A.; Steger, K.; Krause, K.H. Two novel proteins activate superoxide generation by the NADPH oxidase NOX1 (2003), J. Biol. Chem., 278, 3510-3513.
[Banfi 2004b] Banfi, B.; Malgrange, B.; Knisz, J.; Steger, K.; Dubois-Dauphin, M.; Krause, K.H. NOX3, a superoxide-generating NADPH oxidase of the inner ear (2004), J. Biol. Chem., 279, 46065-46072.
[Hidalgo 2006] Hidalgo, C.; Sanchez, G.; Barrientos, G.; Aracena-Parks, P. A transverse tubule NADPH oxidase activity stimulates calcium release from isolated triads via ryanodine receptor type 1 S -glutathionylation (2006), J. Biol. Chem., 281, 26473-26482.
[Chen 2007a] Chen, J.X.; Zeng, H.; Tuo, Q.H.; Yu, H.; Meyrick, B.; Aschner, J.L. NADPH oxidase modulates myocardial Akt, ERK1/2 activation, and angiogenesis after hypoxia-reoxygenation (2007), Am. J. Physiol. Heart Circ. Physiol., 292, H1664-H1674.
[Wolfort 2008] Wolfort, R.M.; Stokes, K.Y.; Granger, D.N. CD4+ T lymphocytes mediate hypercholesterolemia-induced endothelial dysfunction via a NAD(P)H oxidase-dependent mechanism (2008), Am. J. Physiol. Heart Circ. Physiol., 294, H2619-H2626.
[Abdala-Valencia 2007] Abdala-Valencia, H.; Earwood, J.; Bansal, S.; Jansen, M.; Babcock, G.; Garvy, B.; Wills-Karp, M.; Cook-Mills, J.M. Nonhematopoietic NADPH oxidase regulation of lung eosinophilia and airway hyperresponsiveness in experimentally induced asthma (2007), Am. J. Physiol. Lung Cell. Mol. Physiol., 292, L1111-L1125.
[Chitano 2008] Chitano, P.; Wang, L.; Mason, S.N.; Auten, R.L.; Potts, E.N.; Foster, W.M.; Sturrock, A.; Kennedy, T.P.; Hoidal, J.R.; Murphy, T.M. Airway smooth muscle relaxation is impaired in mice lacking the p47phox subunit of NAD(P)H oxidase (2008), Am. J. Physiol. Lung Cell. Mol. Physiol., 294, L139-L148.
[Turchan-Cholewo 2008] Turchan-Cholewo, J.; Dimayuga, V.M.; Gupta, S.; Gorospe, R.M.; Keller, J.; Bruce-Keller, A.J. NADPH oxidase drives cytokine and neurotoxin release from microglia and macrophages in response to HIV-Tat (2008), Antioxid. Redox Signal., 11, 193-204.
[Ostanin 2007] Ostanin, D.V.; Barlow, S.; Shukla, D.; Grisham, M.B. NADPH oxidase but not myeloperoxidase protects lymphopenic mice from spontaneous infections (2007), Biochem. Biophys. Res. Commun., 355, 801-806.
[Catarzi 2007] Catarzi, S.; Giannoni, E.; Favilli, F.; Meacci, E.; Iantomasi, T.; Vincenzini, M.T. Sphingosine 1-phosphate stimulation of NADPH oxidase activity: relationship with platelet-derived growth factor receptor and c-Src kinase (2007), Biochim. Biophys. Acta, 1770, 872-883.
[Mouche 2007] Mouche, S.; Mkaddem, S.B.; Wang, W.; Katic, M.; Tseng, Y.H.; Carnesecchi, S.; Steger, K.; Foti, M.; Meier, C.A.; Muzzin, P.; Kahn, C.R.; Ogier-Denis, E.; Szanto, I. Reduced expression of the NADPH oxidase NOX4 is a hallmark of adipocyte differentiation (2007), Biochim. Biophys. Acta, 1773, 1015-1027.
[Inoue 2008] Inoue, T.; Suzuki, Y.; Yoshimaru, T.; Ra, C. Reactive oxygen species produced up- or downstream of calcium influx regulate proinflammatory mediator release from mast cells: role of NADPH oxidase and mitochondria (2008), Biochim. Biophys. Acta, 1783, 789-802.
[Miller 2007] Miller, R.L.; Sun, G.Y.; Sun, A.Y. Cytotoxicity of paraquat in microglial cells: Involvement of PKCdelta- and ERK1/2-dependent NADPH oxidase (2007), Brain Res., 1167, 129-139.
[Zhao 2008] Zhao, W.; Zhao, D.; Yan, R.; Sun, Y. Cardiac oxidative stress and remodeling following infarction: role of NADPH oxidase (2008), Cardiovasc. Pathol., 18, 156-166.
[An 2007] An, S.J.; Boyd, R.; Zhu, M.; Chapman, A.; Pimentel, D.R.; Wang, H.D. NADPH oxidase mediates angiotensin II-induced endothelin-1 expression in vascular adventitial fibroblasts (2007), Cardiovasc. Res., 75, 702-709.
[Schlueter 2008] Schlueter, T.; Steinbach, A.C.; Steffen, A.; Rettig, R.; Grisk, O. Apocynin-induced vasodilation involves Rho kinase inhibition but not NADPH oxidase inhibition (2008), Cardiovasc. Res., 80, 271-279.
[Becker 2007] Becker, S.; Reinehr, R.; Graf, D.; vom Dahl, S.; Haeussinger, D. Hydrophobic bile salts induce hepatocyte shrinkage via NADPH oxidase activation (2007), Cell. Physiol. Biochem., 19, 89-98.
[Doerries 2007] Doerries, C.; Grote, K.; Hilfiker-Kleiner, D.; Luchtefeld, M.; Schaefer, A.; Holland, S.M.; Sorrentino, S.; Manes, C.; Schieffer, B.; Drexler, H.; Landmesser, U. Critical role of the NAD(P)H oxidase subunit p47phox for left ventricular remodeling/dysfunction and survival after myocardial infarction (2007), Circ. Res., 100, 894-903.
[Mittal 2007] Mittal, M.; Roth, M.; Koenig, P.; Hofmann, S.; Dony, E.; Goyal, P.; Selbitz, A.C.; Schermuly, R.T.; Ghofrani, H.A.; Kwapiszewska, G.; Kummer, W.; Klepetko, W.; Hoda, M.A.; Fink, L.; Haenze, J.; Seeger, W.; Grimminger, F.; Schmidt, H.H.; Weissmann, N. Hypoxia-dependent regulation of nonphagocytic NADPH oxidase subunit NOX4 in the pulmonary vasculature (2007), Circ. Res., 101, 258-267.
[Ding 2007a] Ding, H.; Hashem, M.; Triggle, C. Increased oxidative stress in the streptozotocin-induced diabetic apoE-deficient mouse: changes in expression of NADPH oxidase subunits and eNOS (2007), Eur. J. Pharmacol., 561, 121-128.
[Deng 2007] Deng, S.; Kruger, A.; Kleschyov, A.L.; Kalinowski, L.; Daiber, A.; Wojnowski, L. Gp91phox-containing NAD(P)H oxidase increases superoxide formation by doxorubicin and NADPH (2007), Free Radic. Biol. Med., 42, 466-473.
[Stokes 2007] Stokes, K.Y.; Russell, J.M.; Jennings, M.H.; Alexander, J.S.; Granger, D.N. Platelet-associated NAD(P)H oxidase contributes to the thrombogenic phenotype induced by hypercholesterolemia (2007), Free Radic. Biol. Med., 43, 22-30.
[Ribe 2008] Ribe, D.; Sawbridge, D.; Thakur, S.; Hussey, M.; Ledent, C.; Kitchen, I.; Hourani, S.; Li, J.M. Adenosine A2A receptor signaling regulation of cardiac NADPH oxidase activity (2008), Free Radic. Biol. Med., 44, 1433-1442.
[Datla 2007b] Datla, S.R.; Dusting, G.J.; Mori, T.A.; Taylor, C.J.; Croft, K.D.; Jiang, F. Induction of heme oxygenase-1 in vivo suppresses NADPH oxidase derived oxidative stress (2007), Hypertension, 50, 636-642.
[Babilonia 2007] Babilonia, E.; Lin, D.; Zhang, Y.; Wei, Y.; Yue, P.; Wang, W.H. Role of gp91phox -containing NADPH oxidase in mediating the effect of K restriction on ROMK channels and renal K excretion (2007), J. Am. Soc. Nephrol., 18, 2037-2045.
[Nakashima 2008] Nakashima, T.; Iwashita, T.; Fujita, T.; Sato, E.; Niwano, Y.; Kohno, M.; Kuwahara, S.; Harada, N.; Takeshita, S.; Oda, T. A prodigiosin analogue inactivates NADPH oxidase in macrophage cells by inhibiting assembly of p47phox and Rac (2008), J. Biochem., 143, 107-115.
[Block 2007] Block, K.; Gorin, Y.; Hoover, P.; Williams, P.; Chelmicki, T.; Clark, R.A.; Yoneda, T.; Abboud, H.E. NAD(P)H oxidases regulate HIF-2alpha protein expression (2007), J. Biol. Chem., 282, 8019-8026.
[Roepstorff 2008] Roepstorff, K.; Rasmussen, I.; Sawada, M.; Cudre-Maroux, C.; Salmon, P.; Bokoch, G.; van Deurs, B.; Vilhardt, F. Stimulus-dependent regulation of the phagocyte NADPH oxidase by a VAV1, Rac1, and PAK1 signaling axis (2008), J. Biol. Chem., 283, 7983-7993.
[Ding 2007b] Ding, H.; Aljofan, M.; Triggle, C.R. Oxidative stress and increased eNOS and NADPH oxidase expression in mouse microvessel endothelial cells (2007), J. Cell. Physiol., 212, 682-689.
[Wakisaka 2008] Wakisaka, Y.; Miller, J.D.; Chu, Y.; Baumbach, G.L.; Wilson, S.; Faraci, F.M.; Sigmund, C.D.; Heistad, D.D. Oxidative stress through activation of NAD(P)H oxidase in hypertensive mice with spontaneous intracranial hemorrhage (2008), J. Cereb. Blood Flow Metab., 28, 1175-1185.
[Fan 2007] Fan, J.; Li, Y.; Levy, R.M.; Fan, J.J.; Hackam, D.J.; Vodovotz, Y.; Yang, H.; Tracey, K.J.; Billiar, T.R.; Wilson, M.A. Hemorrhagic shock induces NAD(P)H oxidase activation in neutrophils: role of HMGB1-TLR4 signaling (2007), J. Immunol., 178, 6573-6580.
[Paul 2008] Paul, R.; Obermaier, B.; Van Ziffle, J.; Angele, B.; Pfister, H.W.; Lowell, C.A.; Koedel, U. Myeloid Src kinases regulate phagocytosis and oxidative burst in pneumococcal meningitis by activating NADPH oxidase (2008), J. Leukoc. Biol., 84, 1141-1150.
[Zhang 2008b] Zhang, D.; Hu, X.; Wei, S.; Liu, J.; Gao, H.; Qian, L.; Wilson, B.; Liu, G.; Hong, J. Squamosamide derivative FLZ protects dopaminergic neurons against inflammation-mediated neurodegeneration through the inhibition of NADPH oxidase activity (2008), J. Neuroinflammation, 5, 21.
[Chiriac 2007] Chiriac, M.T.; Roesler, J.; Sindrilaru, A.; Scharffetter-Kochanek, K.; Zillikens, D.; Sitaru, C. NADPH oxidase is required for neutrophil-dependent autoantibody-induced tissue damage (2007), J. Pathol., 212, 56-65.
[Schaeppi 2008] Schaeppi, M.; Deffert, C.; Fiette, L.; Gavazzi, G.; Herrmann, F.; Belli, D.; Krause, K.H. Branched fungal beta-glucan causes hyperinflammation and necrosis in phagocyte NADPH oxidase-deficient mice (2008), J. Pathol., 214, 434-444.
[Teixeira 2007] Teixeira, C.E.; Priviero, F.B.; Webb, R.C. Effects of 5-cyclopropyl-2-[1-(2-fluoro-benzyl)-1H-pyrazolo[3,4-b]pyridine-3-yl]pyrimidin-4-ylamine (BAY 41-2272) on smooth muscle tone, soluble guanylyl cyclase activity, and NADPH oxidase activity/expression in corpus cavernosum from wild-type, neuronal (2007), J. Pharmacol. Exp. Ther., 322, 1093-1102.
[Kim 2007] Kim, Y.S.; Morgan, M.J.; Choksi, S.; Liu, Z.G. TNF-induced activation of the Nox1 NADPH oxidase and its role in the induction of necrotic cell death (2007), Mol. Cell, 26, 675-687.
[Johnson 2007] Johnson, K.R.; Marden, C.C.; Ward-Bailey, P.; Gagnon, L.H.; Bronson, R.T.; Donahue, L.R. Congenital hypothyroidism, dwarfism, and hearing impairment caused by a missense mutation in the mouse dual oxidase 2 gene, Duox2 (2007), Mol. Endocrinol., 21, 1593-1602.
[Jang 2008] Jang, H.J.; Hwang, S.; Cho, K.Y.; Kim, d.o..K.; Chay, K.O.; Kim, J.K. Taxol induces oxidative neuronal cell death by enhancing the activity of NADPH oxidase in mouse cortical cultures (2008), Neurosci. Lett., 443, 17-22.
[Kahles 2007] Kahles, T.; Luedike, P.; Endres, M.; Galla, H.J.; Steinmetz, H.; Busse, R.; Neumann-Haefelin, T.; Brandes, R.P. NADPH oxidase plays a central role in blood-brain barrier damage in experimental stroke (2007), Stroke, 38, 3000-3006.
[Riganti 2008] Riganti, C.; Costamagna, C.; Doublier, S.; Miraglia, E.; Polimeni, M.; Bosia, A.; Ghigo, D. The NADPH oxidase inhibitor apocynin induces nitric oxide synthesis via oxidative stress (2008), Toxicol. Appl. Pharmacol., 228, 277-285.
[Shvedova 2008] Shvedova, A.A.; Kisin, E.R.; Murray, A.R.; Kommineni, C.; Castranova, V.; Fadeel, B.; Kagan, V.E. Increased accumulation of neutrophils and decreased fibrosis in the lung of NADPH oxidase-deficient C57BL/6 mice exposed to carbon nanotubes (2008), Toxicol. Appl. Pharmacol., 231, 235-240.
[Hwang 2007] Hwang, J.; Kleinhenz, D.J.; Rupnow, H.L.; Campbell, A.G.; Thule, P.M.; Sutliff, R.L.; Hart, C.M. The PPARgamma ligand, rosiglitazone, reduces vascular oxidative stress and NADPH oxidase expression in diabetic mice (2007), Vascul. Pharmacol., 46, 456-462.
[Luan 2009] Luan, R.; Liu, S.; Yin, T.; Lau, W.B.; Wang, Q.; Guo, W.; Wang, H.; Tao, L. High glucose sensitizes adult cardiomyocytes to ischaemia/reperfusion injury through nitrative thioredoxin inactivation (2009), Cardiovasc. Res., 83, 294-302.
[Yang 2009] Yang, X.Q.; Chen, A.F. High-cholesterol diet augments endothelial dysfunction via elevated oxidative stress and reduced tetrahydrobiopterin in Ins2(Akita) mice, an autosomal dominant mutant type 1 diabetic model (2009), Clin. Exp. Pharmacol. Physiol., 36, 764-769.
[Aram 2009] Aram, G.; Potter, J.J.; Liu, X.; Wang, L.; Torbenson, M.S.; Mezey, E. Deficiency of nicotinamide adenine dinucleotide phosphate, reduced form oxidase enhances hepatocellular injury but attenuates fibrosis after chronic carbon tetrachloride administration (2009), Hepatology, 49, 911-919.
[Haruta 2009] Haruta, M.; Bush, R.A.; Kjellstrom, S.; Vijayasarathy, C.; Zeng, Y.; Le, Y.Z.; Sieving, P.A. Depleting Rac1 in mouse rod photoreceptors protects them from photo-oxidative stress without affecting their structure or function (2009), Proc. Natl. Acad. Sci. USA, 106, 9397-9402.
[Arora 2010] Arora, S.; Vaishya, R.; Dabla, P.K.; Singh, B. NAD(P)H oxidases in coronary artery disease (2010), Adv. Clin. Chem., 50, 65-86.
[Matsushima 2009] Matsushima, S.; Kinugawa, S.; Yokota, T.; Inoue, N.; Ohta, Y.; Hamaguchi, S.; Tsutsui, H. Increased myocardial NAD(P)H oxidase-derived superoxide causes the exacerbation of postinfarct heart failure in type 2 diabetes (2009), Am. J. Physiol. Heart Circ. Physiol., 297, H409-H416.
[Piwkowska 2010] Piwkowska, A.; Rogacka, D.; Jankowski, M.; Dominiczak, M.H.; Stepi?ski, J.K.; Angielski, S. Metformin induces suppression of NAD(P)H oxidase activity in podocytes (2010), Biochem. Biophys. Res. Commun., 393, 268-273.
[Gao 2009] Gao, L.; Mann, G.E. Vascular NAD(P)H oxidase activation in diabetes: a double-edged sword in redox signalling (2009), Cardiovasc. Res., 82, 9-20.
[Ben Mkaddem 2010] Ben Mkaddem, S.; Pedruzzi, E.; Werts, C.; Coant, N.; Bens, M.; Cluzeaud, F.; Goujon, J.; Ogier-Denis, E.; Vandewalle, A. Heat shock protein gp96 and NAD(P)H oxidase 4 play key roles in Toll-like receptor 4-activated apoptosis during renal ischemia/reperfusion injury (2010), Cell Death Differ., 17, 1474-1485.
[Wang 2010] Wang, S.; Zhang, M.; Liang, B.; Xu, J.; Xie, Z.; Liu, C.; Viollet, B.; Yan, D.; Zou, M.H. AMPKalpha2 deletion causes aberrant expression and activation of NAD(P)H oxidase and consequent endothelial dysfunction in vivo: role of 26S proteasomes (2010), Circ. Res., 106, 1117-1128.
[Saitoh 2009] Saitoh, Y.; Hongwei, W.; Ueno, H.; Mizuta, M.; Nakazato, M. Telmisartan attenuates fatty-acid-induced oxidative stress and NAD(P)H oxidase activity in pancreatic beta-cells (2009), Diabetes Metab., 35, 392-397.
[Bhandarkar 2009] Bhandarkar, S.S.; Jaconi, M.; Fried, L.E.; Bonner, M.Y.; Lefkove, B.; Govindarajan, B.; Perry, B.N.; Parhar, R.; Mackelfresh, J.; Sohn, A.; Stouffs, M.; Knaus, U.; Yancopoulos, G.; Reiss, Y.; Benest, A.V.; Augustin, H.G.; Arbiser, J.L. Fulvene-5 potently inhibits NADPH oxidase 4 and blocks the growth of endothelial tumors in mice (2009), J. Clin. Invest., 119, 2359-2365.
[Kleinschnitz 2010] Kleinschnitz, C.; Grund, H.; Wingler, K.; Armitage, M.E.; Jones, E.; Mittal, M.; Barit, D.; Schwarz, T.; Geis, C.; Kraft, P.; et al Post-stroke inhibition of induced NADPH oxidase type 4 prevents oxidative stress and neurodegeneration (2010), PLoS Biol., 8, e1000479.
[Zhao 2013] Zhao, R.; Le, K.; Moghadasian, M.H.; Shen, G.X. Regulatory role of NADPH oxidase in glycated LDL-induced upregulation of plasminogen activator inhibitor-1 and heat shock factor-1 in mouse embryo fibroblasts and diabetic mice (2013), Free Radic. Biol. Med., 61C, 18-25.
[Matsumoto 2014] Matsumoto, M.; Katsuyama, M.; Iwata, K.; Ibi, M.; Zhang, J.; Zhu, K.; Nauseef, W.M.; Yabe-Nishimura, C. Characterization of N-glycosylation sites on the extracellular domain of NOX1/NADPH oxidase (2014), Free Radic. Biol. Med., 68, 196-204 .
[Donko 2014] Donko, A.; Morand, S.; Korzeniowska, A.; Boudreau, H.E.; Zana, M.; Hunyady, L.; Geiszt, M.; Leto, T.L. Hypothyroidism-associated missense mutation impairs NADPH oxidase activity and intracellular trafficking of Duox2 (2014), Free Radic. Biol. Med., 73, 190-200 .
[Bermudez 2016] Bermudez, S.; Khayrullina, G.; Zhao, Y.; Byrnes, K.R. NADPH oxidase isoform expression is temporally regulated and may contribute to microglial/macrophage polarization after spinal cord injury (2016), Mol. Cell. Neurosci., 77, 53-64 .
[Al-Harbi 2017] Al-Harbi, N.O.; Nadeem, A.; Ansari, M.A.; Al-Harbi, M.M.; Alotaibi, M.R.; AlSaad, A.M.; Ahmad, S.F. Psoriasis-like inflammation leads to renal dysfunction via upregulation of NADPH oxidases and inducible nitric oxide synthase (2017), Int. Immunopharmacol., 46, 1-8 .